Organism: Saccharomyces cerevisiae S288C
Source: CYC2008 curated catalogue

Subunits:
PHO80
PHO85

Method: Two-hybrid
References: PMID 9032248

Complex: Pho85p/Pho80p complex